Class: enzyme

Ligands:
Approved drug: tolrestat (inhibitor, inhibition; pIC50 7.3; human; PMID 10737739)
AK198 (inhibitor, inhibition; pIC50 8.9; human; PMID 25919404)
govorestat (inhibitor, inhibition; pIC50 10.0; human; PMID 37014713)
lidorestat (inhibitor, inhibition; pIC50 8.3; human; PMID 15857120)
mangiferin (inhibitor, binding; pKd 7.3; human)
sorbinil (inhibitor, inhibition; pIC50 5.3; human; PMID 10882376)
zenarestat (inhibitor, inhibition; pIC50 5.0; human; PMID 15857120)
zopolrestat (inhibitor, inhibition; pIC50 4.4; human; PMID 15857120)

Target: aldo-keto reductase family 1 member B
Family: Oxidoreductases
Genes: human AKR1B1; mouse Akr1b1; rat Akr1b1